# C9orf72
Type: protein
Organism: Homo sapiens
Identifier: Q96LT7
Protein name: Guanine nucleotide exchange factor C9orf72

Curated causal relations that act on it:
- RAB1A (Ras-related protein Rab-1A) up-regulates the activity of C9orf72 by binding.
  Evidence (PMID 27334615; Homo sapiens): Thus, our data identify C9orf72 as a novel Rab1a effector in the regulation of autophagy and indicate that C9orf72 haploinsufficiency and associated reductions in autophagy might be the underlying cause of C9ALS/FTD-associated p62 pathology.
- HNRNPA3 (Heterogeneous nuclear ribonucleoprotein A3) down-regulates the quantity of C9orf72 (indirect).
  Evidence (PMID 27461252; Homo sapiens, brain): Thus, reduced hnRNPA3 expression in C9orf72 cases leads to increased levels of the repeat RNA as well as enhanced production and deposition of DPR proteins and RNA foci.